An enzyme

This enzyme is Transferred to 2.3.3.2.
EC 4.1.3.23
Class: Lyases > Carbon-carbon lyases > Oxo-acid-lyases

## Comment
Transferred entry: decylcitrate synthase. Now EC 2.3.3.2, decylcitrate synthase

## History
EC 4.1.3.23 created 1972, deleted 2002
